CPD-17982 (cpd36417) in ModelSEED biochemistry

formula C48H76N8O14PR2S, charge 1; SMILES *[NH2+][C@@H](COP(=O)([O-])OCC(C)(C)[C@@H](O)C(=O)NCCC(=O)NCCSC(=O)[C@H](CCCCCC(=O)CC)NC(=O)[C@H]1CCCCN1C(=O)[C@H](NC(=O)[C@H]([NH3+])Cc1cn(OC)c2ccccc12)C(C)CC)C(*)=O

Synonyms: an apicidin-ACP; an apicidin-[acp]

MetaCyc CPD-17982

Formed in:
- 3 ATP + L-Isoleucine + 9-N-methoxy-tryptophan + L-2-amino-8-oxodecanoate + CPD-17983 <=> 3 PPi + 3 AMP + 3 H+ + CPD-17982 (rxn42250)
Consumed in:
- CPD-17982 <=> ACP + apicidin (rxn44620)